# Paclitaxel
KEGG drug group DG01430

Class
* Metabolizing enzyme substrate
* DG02918  CYP2C8 substrate
* DG01633  CYP3A/CYP3A4 substrate
* DG02913  CYP3A4 substrate

Members
* D00491  Paclitaxel (JAN/USP/INN)  <JP/US>
* D05333  Paclitaxel poliglumex (USAN/INN)
